Turner-like syndrome
Homo sapiens, PhosphoSitePlus disease-associated sites

Proteins with decreased modification (1):
- RAF1 (Raf-1 proto-oncogene, serine/threonine kinase): S259-p decreased (Noonan syndrome RAF1 mutations lead to dephosphorylation of S259 and impaired 14-3-3 binding.); PMID 20679480
